Melatonin in Obesity: A Review
Mechanisms of Melatonin in Obesity: A Review. Qingyun Guan, et al. Int J Mol Sci. 2022 Jan;23(1):218. PMC8745381, F3

The potential ways by which melatonin regulates obesity. (a) Melatonin’s secretion is controlled by the SCN, which in turn affects the main clock, SCN. Melatonin is key for the modulation of CLOCK and BMAL1 that regulate the processes necessary for energy balance, such as mitochondrial metabolism, daytime glucose, lipid synthesis, adipogenesis, and carbohydrate metabolism, etc. (b) Melatonin administration can not only reprogram the composition of gut microbiota and maintain gut microbiota diversity but also improve its diurnal rhythms. The interactions of melatonin with microbial metabolites, short-chain fatty acids, such as butyrate and acetic acid, balance the energy homeostasis. Via inhibited LPS induced TLR4 signal pathway, melatonin can reduce lipid accumulation. (c) Melatonin directly or indirectly inhibits oxidative stress or mitochondrial damage by directly inhibiting the production of ROS and RNS, promoting antioxidant enzymes, inhibiting pro-oxidant enzymes and autophagy. (d) Melatonin inhibits inflammation via inhibition of NF-κB, NRF2, TLR4, and SIRT1 signal pathways, thus leading to the downregulation of pro-inflammatory cytokines and upregulation of anti-inflammatory cytokines. ANGPTL4, angiopoietin-like 4; ARE, antioxidant response element; CAT, catalase; COX-2, cyclooxygenase-2; EPO, eosinophil peroxidase; Gpx, glutathione peroxidase; GRd, glutathione reductase; IL-6, interleukin-6; IL-22, interleukin-22; iNOS, inducible nitric oxide synthase; LPS, lipopolysaccharide; MCP-1, monocyte chemotactic protein-1; MPO, myeloperoxidase; mTORC1, mTOR complex 1; NFIL3, nuclear factor interleukin-3-regulated protein; NF-κB, nuclear factor κB; NLRP3, NLR family pyrin domain-containing 3; NOS, nitric oxide synthase; Nrf2, nuclear factor erythroid 2-related factor 2; RNS, reactive nitrogen species; ROS, reactive oxygen species; SCFA, short-chain fatty acid; SIRT1, Sirtuin-1; SOD, superoxide dismutase; STAT3, signal transducer and activator of transcription 3; TLR4, toll-like receptor 4; TNF-α, tumor necrosis factor-α.

Text mining of the figure suggests these Homo sapiens genes: TLR4, STAT3, AA1, BMAL1, NFIL3, ANGPTL4, EPO, CAT, NLRP3, MPO, SIRT1
Text mining of the figure suggests these Mus musculus genes: Stat3, Bmal1, Nfil3, Angptl4, Epo, Cat, Nlrp3, Mt2, Mt1, 106821731, Mpo, Sirt1
